MNXR188287: D-myo-Inositol 1,3,4,5-tetrakisphosphate 5-phosphohydrolase, nucleus

Reaction: 1D-myo-inositol 1,3,4-trisphosphate (MNXM1103586) + phosphate (MNXM9) = 1D-myo-inositol 1,3,4,5-tetrakisphosphate (MNXM1363876) + H2O (WATER)
Mass and charge balanced.
Compounds:
- 1D-myo-inositol 1,3,4-trisphosphate (MNXM1103586; chebi:58414), C6H9O15P3, charge -6, SMILES O=P([O-])([O-])O[C@H]1[C@H](O)[C@@H](O)[C@H](OP(=O)([O-])[O-])[C@@H](OP(=O)([O-])[O-])[C@H]1O
- phosphate (MNXM9; chebi:43474), HO4P, charge -2, SMILES [H]OP(=O)([O-])[O-]
- 1D-myo-inositol 1,3,4,5-tetrakisphosphate (MNXM1363876; chebi:57895), C6H8O18P4, charge -8, SMILES O=P([O-])([O-])O[C@H]1[C@H](O)[C@@H](OP(=O)([O-])[O-])[C@H](OP(=O)([O-])[O-])[C@@H](OP(=O)([O-])[O-])[C@H]1O
- H2O (WATER; mnx:WATER), H2O, charge 0, SMILES [H]O[H]
EC numbers: 3.1.3.36 (phosphoinositide 5-phosphatase); 3.1.3.56 (inositol-polyphosphate 5-phosphatase)

The same reaction in each source database:
- BiGG ITKPHn (D-myo-Inositol 1,3,4,5-tetrakisphosphate 5-phosphohydrolase, nucleus): Phosphate + 1D-myo-Inositol 1,3,4-trisphosphate = H2O H2O + 1D myo Inositol 1 3 4 5 tetrakisphosphate C6H8O18P4
- BiGG MI1345PP (D-myo-Inositol 1,3,4,5-tetrakisphosphate 5-phosphohydrolase): Phosphate + 1D-myo-Inositol 1,3,4-trisphosphate = H2O H2O + 1D myo Inositol 1 3 4 5 tetrakisphosphate C6H8O18P4
- KEGG R03430 (D-myo-inositol 1,3,4,5-tetrakisphosphate 5-phosphohydrolase): 1D-myo-Inositol 1,3,4,5-tetrakisphosphate + H2O <=> 1D-myo-Inositol 1,3,4-trisphosphate + Orthophosphate
- MetaCyc RXN-8730: D-myo-inositol (1,3,4,5)-tetrakisphosphate + H2O => D-myo-inositol (1,3,4)-trisphosphate + phosphate
- Rhea 11392: 1D-myo-inositol 1,3,4,5-tetrakisphosphate + H2O = 1D-myo-inositol 1,3,4-trisphosphate + phosphate
- SABIO-RK 3227: H2O + 1D-myo-Inositol 1,3,4,5-tetrakisphosphate = Phosphate + 1D-myo-Inositol 1,3,4-trisphosphate
- ModelSEED rxn02458 (D-myo-Inositol 1,3,4,5-tetrakisphosphate 5-phosphohydrolase; 1D-myo-inositol-1,4,5-trisphosphate 5-phosphohydrolase; D-myo-inositol 1,4,5-triphosphate 5-phosphatase; D-myo-inositol 1,4,5-trisphosphate 5-phosphatase; D-myo-inositol(1,4,5)/(1,3,4,5)-polyphosphate 5-phosphatase; Ins(1,4,5)P3 5-phosphatase; InsP3/Ins(1,3,4,5)P4 5-phosphatase; L-myo-inositol 1,4,5-trisphosphate-monoesterase; R03430; inosine triphosphatase; inositol 1,4,5-trisphosphate phosphatase; inositol phosphate 5-phosphomonoesterase; inositol polyphosphate-5-phosphatase; inositol trisphosphate phosphomonoesterase; inositol-1,4,5-trisphosphate 5-phosphatase; inositol-1,4,5-trisphosphate/1,3,4,5-tetrakisphosphate 5-phosphatase; inositol-polyphosphate 5-phosphatase; myo-inositol-1,4,5-trisphosphate 5-phosphatase; type I inositol-polyphosphate phosphatase): H2O + Inositol 1,3,4,5-tetrakisphosphate = Phosphate + Inositol 1,3,4-trisphosphate
- ModelSEED rxn35258 (D-myo-Inositol 1,3,4,5-tetrakisphosphate 5-phosphohydrolase, nucleus; 1D-myo-inositol-1,4,5-trisphosphate 5-phosphohydrolase; D-myo-Inositol 1,3,4,5-tetrakisphosphate 5-phosphohydrolase; D-myo-inositol 1,4,5-triphosphate 5-phosphatase; D-myo-inositol 1,4,5-trisphosphate 5-phosphatase; D-myo-inositol(1,4,5)/(1,3,4,5)-polyphosphate 5-phosphatase; Ins(1,4,5)P3 5-phosphatase; InsP3/Ins(1,3,4,5)P4 5-phosphatase; L-myo-inositol 1,4,5-trisphosphate-monoesterase; R_ITKPHn; inosine triphosphatase; inositol 1,4,5-trisphosphate phosphatase; inositol phosphate 5-phosphomonoesterase; inositol polyphosphate-5-phosphatase; inositol trisphosphate phosphomonoesterase; inositol-1,4,5-trisphosphate 5-phosphatase; inositol-1,4,5-trisphosphate/1,3,4,5-tetrakisphosphate 5-phosphatase; inositol-polyphosphate 5-phosphatase; myo-inositol-1,4,5-trisphosphate 5-phosphatase; type I inositol-polyphosphate phosphatase): H2O + Inositol 1,3,4,5-tetrakisphosphate = Phosphate + Inositol 1,3,4-trisphosphate
- VMH MI1345PP: Water + 1D-myo-inositol 1,3,4,5-tetrakisphosphate(8-) => hydrogenphosphate + 1D-myo-inositol 1,3,4-trisphosphate(6-)
